Causal activity model. Organism: Homo sapiens.

1. NAD-dependent protein depalmitoylase activity, enabled by SIRT6 [direct assay: PMID 28406396]
   input: RRAS2 [PMID 28406396]
   part of: regulation of protein localization to plasma membrane [PMID 28406396]
   directly regulates step 2 (RRAS2 GTPase activity) [direct assay: PMID 28406396]

2. GTPase activity, enabled by RRAS2 [direct assay: PMID 31130282]
   occurs in: plasma membrane [PMID 28406396]
   part of: Ras protein signal transduction [PMID 31130282]

Gene products: RRAS2, SIRT6

Model: Protein depalmitoyltransferase activity of SIRT6 that regulate protein localization of RRAS2 (Human)